Listeria monocytogenes 10403S: enzymatic reactions outside pathways, EC 4.99

Source: 10403s_RastCyc

Reactions:
- sirohydrochlorin + Co2+ <=> cobalt-sirohydrochlorin + 2 H+ (EC 4.99.1.3; 4.99.1.3-RXN)
   enzyme: Sirohydrochlorin cobaltochelatase CbiK (EC 4.99.1.3), encoded by LMRG_00648
